Disease: FHC
Species: Mus musculus
Database: PhosphoSitePlus disease-associated sites

Proteins with increased modification (1):
- Ryr2 (ryanodine receptor 2, cardiac): S2813-p increased (spontaneous Ca 2? transients (sCaTs)); PMID 29402414
